Hypericin (cpd04770) in ModelSEED biochemistry

formula C30H14O8, charge -2, mass 503.0; SMILES Cc1cc(=O)c2c([O-])c3c(O)cc(O)c4c5c([O-])cc(O)c6c(=O)c7c(O)cc(C)c8c1c2c(c34)c(c65)c78; InChIKey FIIAPJASQSDOKY-UHFFFAOYSA-L

Synonyms: cyclo werrol; cyclo-Werol; cyclosan; hypericum red

KEGG C07606; MetaCyc CPD-9562

Formed in:
- 1,3,4,6,8,15-Hexahydroxy-10,13-dimethyl-dibenzo[a,o]perylene-7,16-dione <=> 2 H+ + Hypericin (rxn25351)
- 2 Emodin <=> 2 H2O + 2 H+ + Hypericin (rxn41737)
- O2 + 1,3,4,6,8,15-Hexahydroxy-10,13-dimethyl-dibenzo[a,o]perylene-7,16-dione + Donor-H2 <=> 2 H2O + Hypericin + Acceptor (rxn46567)